Sult4a1 (MGI:MGI:1888971)
GO-CAM causal activity model. Organism: Mus musculus.

Annotated activities:
- Sult4a1 acts causally upstream of or within sulfur compound metabolic process [direct assay: PMID 12039030]
- Sult4a1 has sulfotransferase activity [direct assay: PMID 12039030]
Other statements:
- Sult4a1 (located in cytoplasm) [author statement supported by traceable reference: PMID 12039030]